One subsystem of iECS88_1305, a genome-scale metabolic model of Escherichia coli S88: 8 reactions and 4 genes.

1. Glucosyltransferase I LPS R1 core synthesis
   R1 glucosyl inner core oligosaccharide lipid A with laurate + UDPglucose → R1 glucosyl glucosyl inner core oligosaccharide lipid A with laurate + H+ + UDP  (cytosol)
   Genes: waaV
   MetaNetX MNXR143135

2. Galactosyltransferase I  LPS R1 core synthesis
   R1 glucosyl glucosyl glucosyl inner core oligosaccharide lipid A with laurate + UDPgalactose → R1 galactosyl glucosyl glucosyl glucosyl inner core oligosaccharide lipid A with laurate + H+ + UDP  (cytosol)
   Genes: waaT
   MetaNetX MNXR100006

3. Galactosyltransferase II  LPS R1 core synthesis
   R1 galactosyl glucosyl glucosyl glucosyl inner core oligosaccharide lipid A with laurate + UDPgalactose → Core oligosaccharide lipid A with laurate + H+ + UDP  (cytosol)
   Genes: waaW
   MetaNetX MNXR100007

4. LPS heptose kinase II  LPS core synthesis
   ATP + Heptosyl phospho heptosyl heptosyl kdo2 lipidA with laurate → ADP + H+ + R1 inner core oligosaccharide lipid A E coli with laurate  (cytosol)
   Genes: waaY
   MetaNetX MNXR100601

5. LPS heptose kinase II  LPS core synthesis
   ATP + Heptosyl-phospho-heptosyl-heptosyl-kdo2-lipidA → ADP + H+ + R1 inner core oligosaccharide lipid A E coli  (cytosol)
   Genes: waaY
   MetaNetX MNXR138513

6. Glucosyltransferase I LPS R1 core synthesis
   R1 glucosyl inner core oligosaccharide lipid A + UDPglucose → R1 glucosyl glucosyl inner core oligosaccharide lipid A + H+ + UDP  (cytosol)
   Genes: waaV
   MetaNetX MNXR143134

7. Galactosyltransferase I  LPS R1 core synthesis
   R1 glucosyl glucosyl glucosyl inner core oligosaccharide lipid A + UDPgalactose → R1 galactosyl glucosyl glucosyl glucosyl inner core oligosaccharide lipid A + H+ + UDP  (cytosol)
   Genes: waaT
   MetaNetX MNXR100004

8. Galactosyltransferase II  LPS R1 core synthesis
   R1 galactosyl glucosyl glucosyl glucosyl inner core oligosaccharide lipid A + UDPgalactose → Core oligosaccharide lipid A + H+ + UDP  (cytosol)
   Genes: waaW
   MetaNetX MNXR100005

Genes: waaV, waaW, waaT, waaY

Subsystem: Lipopolysaccharide Biosynthesis,  Recycling